superpathway of choline degradation to L-serine

Organism: Homo sapiens
Source: HumanCyc (gene list; steps from MetaCyc)

Identifier: PWY66-414

Genes (7): ALDH7A1, BHMT, CHDH, DMGDH, SARDH, SHMT1, SHMT2
